Pathway figure: Diabetes drives maladaptive endothelial plasticity through interconnected pathways
Paper: Single-cell insights into maladaptive endothelial plasticity and therapeutic targets in diabetic vascular complications. Noura S. Alnuaimi, et al. Cardiovasc Diabetol. 2026;25(NA). PMC13317339, F2
Automatic matches of the figure's words to Homo sapiens gene names (unchecked): JAG1, HES1, NOTCH1, HEY1, APLN, CXCR4, DLL4, ESM1, ANGPT2, NOS3, KLF2, KLF4, THBD, CDH5
Automatic matches of the figure's words to Mus musculus gene names (unchecked): tip, Jag1, Hes1, Notch1, Hey1, Apln, Cxcr4, Dll4, Esm1, Angpt2, Nos3, Klf2, Klf4, Thbd, Cdh5

Caption: Diabetes drives maladaptive endothelial plasticity through interconnected pathways. In physiological conditions (upper panel), ECs dynamically transition between tip, stalk, and phalanx states to maintain organ-specific vascular functions in the retina, kidney, heart, adipose tissue, and during wound hea§ling. This adaptive plasticity is reversible, tightly regulated, and supports controlled vascular remodeling. In contrast, chronic diabetic stress (lower panel) drives maladaptive endothelial cell plasticity through four interconnected pathways: dysregulated angiogenesis, inflammatory reprogramming, metabolic dysfunction, and endothelial-to-mesenchymal transition (EndoMT) associated with fibrosis. Bidirectional arrows indicate mutual reinforcement among these pathways, forming self-amplifying networks that progressively constrain ECs into maladaptive states. Abbreviations are listed in Supplementary Table S1. Generated using BioRender
